A compound

Pathways
- Isoquinoline alkaloid biosynthesis (map00950)
- Metabolic pathways (map01100)
- Biosynthesis of secondary metabolites (map01110)

The compound described above: 3-Methoxy-4,5-dihydroxyphenethylamine
KEGG compound C23186
Also called: 5-(2-Aminoethyl)-3-methoxybenzene-1,2-diol
